Regulated entity: PJA2
Type: protein
Organism: Homo sapiens
Identifier: O43164
Protein name: E3 ubiquitin-protein ligase Praja-2

Curated causal relations that act on it:
- PRKACA (cAMP-dependent protein kinase catalytic subunit alpha) up-regulates the activity of PJA2 by phosphorylation at Ser342 (RHEAKQRsVQRWREA), Thr389 (RVITQREtENNQMTS).
  Evidence (PMID 21423175; in vitro): In vitro kinase assays demonstrated that purified PKAc directly phosphorylates wild-type Flag–praja2, but not the Flag–praja2S342A,T389A mutant, confirming these residues as the main PKA phosphorylation sites (Fig. 5h).
- Ub:E2 (complex: E2 conjugating enzyme, Ubiquitin) up-regulates the activity of PJA2 by ubiquitination.
  Evidence (PMID 34199813; Homo sapiens): The ubiquitination process is mediated sequentially by three classes of enzymes consisting of a Ub-activating enzyme E1, a Ub-conjugating enzyme E2, and a Ub ligase E3. Ub is first activated by E1 in an adenosine 5′-triphosphate (ATP)-dependent manner t